Reaction: cinnamate [side 1] = cinnamate [side 2]
Mass and charge balanced. Transport between compartments.

The same reaction in each source database:
- BiGG: Trans-Cinnamate [periplasm] = Trans-Cinnamate [extracellular]
- BiGG: Trans-Cinnamate [periplasm] = Trans-Cinnamate [cytosol]
- BiGG: Trans-Cinnamate [model boundary] = Trans-Cinnamate [extracellular]

Names: Cinnamic acid transport diffusion extra organism; Cinnamic acid transport diffusion periplasm; Trans Cinnamate exchange

Source identifiers: BiGG CINNMtex, BiGG CINNMtpp, BiGG EX_cinnm_e
MetaNetX MNXR197240
